Reaction: H+ + NADPH + Glucosone <-> Unknown + NADP+ (SABIO-RK)

Cryptococcus flavus: aldehyde reductase (EC 1.1.1.21).
  Glucosone + H+ + NADPH => NADP+ + Unknown; rate law Michaelis-Menten; recombinant; pH 7, 25 °C; kcat/Km(Glucosone) 7400 M^-1 s^-1, Km(Glucosone) 0.0032 M, kcat 23.8 s^-1, concentration(NADPH) 0.00022 M